Pathway figure: Obstructive airway disease medications and their interactions with cAMP signaling pathway
Paper: Advancing Obstructive Airway Disease Treatment: Dual PDE3/4 Inhibition as a Therapeutic Strategy. Rinzhin T. Sherpa, et al. Cells. 2025 May;14(9). PMC12071989, F1
Possible Homo sapiens genes, matched automatically to the figure's text: FGFR3, LAMA1, ABCA3, ABCC1, ADRB2, PDE3A, PDE3B, PDE4A, PDE4B, PDE4C, PDE4D, ATP8A2, APRT, MFAP1, HSPG2, PLCE1, PLCZ1, PLCB1, PLCB2, PLCB3, PLCB4, PLCD1, PLCD3, PLCD4, PLCG1, PLCG2, RAPGEF3, RAPGEF4, MLC1, PRKAR1A, PRKAR1B, PRKAR2A, PRKAR2B, PRKACA, PRKACB, PRKACG, MYLK, MYLK2, MYLK3, CAMP

Caption: Obstructive airway disease medications and their interactions with cAMP signaling pathway. Cyclic AMP is a key messenger, with a critical role in airway relaxation, synthesized by adenylyl cyclase (AC) that are activated by Gαs and inhibited by Gαi. β2AR agonists (SABA and LABA) and muscarinic antagonists (LAMA) contribute to increasing cAMP levels. Some Muscarinic acetylcholine receptors (mAChR) isoforms, coupled to Gαq activate phospholipase C (PLC), stimulate increases in intracellular Ca2+ and promote contraction. Intracellular increase in cAMP activates protein kinase A (PKA), exchange protein activated by cAMP (Epac), and other effectors. cAMP signaling in airway smooth muscle cells ultimately leads to the phosphorylation of a myriad of downstream targets by PKA. Myosin light chain kinase (MLCK) regulates cell contractility by phosphorylating myosin light chains, which enables myosin to interact with actin, leading to muscle contraction. When MLCK is phosphorylated by PKA, there is a reduction in its ability to phosphorylate myosin light chains, thus decreasing muscle contraction. Phosphodiesterase isoforms (PDE) hydrolyze cAMP and brings down the intracellular cAMP levels. Using PDE inhibitors is a strategy to sustain increased cAMP levels to generate beneficial effects as seen in studies with Ensifentrine, a dual PDE3/4 inhibitor. In addition to the PDE-based reduction of cAMP, there ABCC1 (ATP-binding cassette [ABC] subfamily member C 1) membrane transporters that are vital for β-agonists evoked cAMP efflux to the extracellular environment. Another mainstay therapy is ICS, which acts through the glucocorticoid receptor and produces anti-inflammatory responses. Created in BioRender. Sherpa, RT (2025) https://biorender.com/z0tepql (accessed on 23 April 2025)
